Fenspiride (INN)
KEGG drug D07949
Also called: Eurespal (TN)

Properties:
Formula: C15H20N2O2
Exact mass: 260.1525
Mol weight: 260.33

Efficacy:
Anti-inflammatory, Bronchodilator

Classification:
Anatomical Therapeutic Chemical (ATC) classification > R RESPIRATORY SYSTEM > R03 DRUGS FOR OBSTRUCTIVE AIRWAY DISEASES > R03B OTHER DRUGS FOR OBSTRUCTIVE AIRWAY DISEASES, INHALANTS > R03BX Other drugs for obstructive airway diseases, inhalants > R03BX01 Fenspiride
Anatomical Therapeutic Chemical (ATC) classification > R RESPIRATORY SYSTEM > R03 DRUGS FOR OBSTRUCTIVE AIRWAY DISEASES > R03D OTHER SYSTEMIC DRUGS FOR OBSTRUCTIVE AIRWAY DISEASES > R03DX Other systemic drugs for obstructive airway diseases > R03DX03 Fenspiride

Comment:
ATC code: R03BX01 R03DX03
Chemical structure group: DG01059

Cross-references:
CAS: 5053-06-5
PubChem: 96024644
LigandBox: D07949
NIKKAJI: J8.802A
